Curated chemical-gene interactions, Comparative Toxicogenomics Database
Organism: Caenorhabditis elegans

Effects on cell and tissue processes:
- [the compound results in increased susceptibility to Rotenone] which affects ATP metabolic process, in Body Regions (PMID 33188857)
- [[the compound results in increased susceptibility to Rotenone] which affects ATP metabolic process] which results in decreased abundance of Adenosine Triphosphate, in Body Regions (PMID 33188857)

Compound: Carbonyl Cyanide p-Trifluoromethoxyphenylhydrazone (MeSH D002259)
